Reaction: beta-L-ribulofuranose + ATP = H(+) + ADP + L-ribulose 5-phosphate
Mass and charge balanced.

The same reaction in each source database:
- KEGG: ATP + L-Ribulose <=> ADP + L-Ribulose 5-phosphate
- ModelSEED: ATP + L-Ribulose = ADP + H+ + L-ribulose-5-phosphate

Names: ATP:L-ribulose 5-phosphotransferase; L-ribulokinase (L-ribulose); L-ribulokinase (L-ribulose) (reversible); R02439; ribulokinase
EC numbers: 2.7.1.16 (ribulokinase)
Source identifiers: KEGG R02439, ModelSEED rxn01763
MetaNetX MNXR197756
